Protein lipoylation via endogenous pathway in Pyrobaculum calidifontis (strain DSM 21063 / JCM 11548 / VA1)

Class: Protein modification

Sub-pathway: protein N(6)-(lipoyl)lysine from octanoyl-[acyl-carrier-protein]
Step 1 of 2: Probable octanoyltransferase, gene lipB (Pcal_1401), UniProt A3MW04, EC 2.3.1.181
  octanoyl-[ACP] + L-lysyl-[protein] = N(6)-octanoyl-L-lysyl-[protein] + holo-[ACP] + H(+) [RHEA:17665]
  Location: Cytoplasm
  Evidence for the pathway: by sequence model
Step 2 of 2: Lipoyl synthase, gene lipA (Pcal_1406), UniProt A3MW09, EC 2.8.1.8
  [[Fe-S] cluster scaffold protein carrying a second [4Fe-4S](2+) cluster] + N(6)-octanoyl-L-lysyl-[protein] + 2 oxidized [2Fe-2S]-[ferredoxin] + 2 S-adenosyl-L-methionine + 4 H(+) = [[Fe-S] cluster scaffold protein] + N(6)-[(R)-dihydrolipoyl]-L-lysyl-[protein] + 4 Fe(3+) + 2 hydrogen sulfide + 2 5'-deoxyadenosine + 2 L-methionine + 2 reduced [2Fe-2S]-[ferredoxin] [RHEA:16585]
  Cofactors: [4Fe-4S] cluster
  Location: Cytoplasm
  Evidence for the pathway: by sequence model
